A compound

Properties:
- Formula: C15H26O2
- Exact mass: 238.1933
- Mol weight: 238.37

Name of this compound: Bisabolol oxide B
KEGG compound C16774

Cross-references:
- CAS: 55399-12-7
- PubChem: 96023298
- KNApSAcK: C00034802
- NIKKAJI: J266.988I
